MNXR134344: Ferrocytochrome:nitrate oxidoreductase

Reaction: nitrite (MNXM107) + Ferricytochrome (MNXM91585) + H2O (WATER) = Ferrocytochrome (MNXM5750) + nitrate (MNXM732398)
Not balanced or not checked.
EC numbers: 1.9.6.1 (nitrate reductase (cytochrome))

The same reaction in each source database:
- ModelSEED rxn02205 (Ferrocytochrome:nitrate oxidoreductase): 3 H+ + Nitrate + Ferrocytochrome = H2O + Nitrite + Ferricytochrome
